Betalains
Mus musculus, Comparative Toxicogenomics Database, MeSH D050858

Betalains results in decreased expression of protein:
- Ahr, Il1b, Il6, Nt5e, Tnf (PMID 33522684)
